Rap guanine nucleotide exchange factor 6
KEGG ortholog K08020
Symbol: RAPGEF6, PDZGEF2

Pathways:
* Rap1 signaling pathway (map04015)
* IgSF CAM signaling (map04517)
* Tight junction (map04530)

Genes in model organisms:
* Homo sapiens (human): RAPGEF6
* Mus musculus (house mouse): Rapgef6
* Rattus norvegicus (rat): Rapgef6
* Danio rerio (zebrafish): rapgef6

References:
* Rebhun JF et al. Identification of guanine nucleotide exchange factors (GEFs) for the Rap1 GTPase. Regulation of MR-GEF by M-Ras-GTP interaction. J Biol Chem 275:34901-8 (2000) doi:10.1074/jbc.M005327200
* Kuiperij HB et al. Characterisation of PDZ-GEFs, a family of guanine nucleotide exchange factors specific for Rap1 and Rap2. Biochim Biophys Acta 1593:141-9 (2003) doi:10.1016/S0167-4889(02)00365-8
